Pathway figure: Regulation of nitrogen metabolism by PII signal transduction proteins
Paper: Manipulating nitrogen regulation in diazotrophic bacteria for agronomic benefit. Marcelo Bueno Batista, et al. Biochem Soc Trans. 2019 Apr 30;47(2):603-614. PMC6490700, F1

Caption: The term PII is generically used in this figure to represent various paralogs present in different organisms. Regulatory outputs triggered by ammonium excess (High N) and ammonium deficiency (Low N) are depicted on the left- and right-hand sides of the diagram, respectively. The bicyclic regulatory cascade involving GlnD (UTase/UR) and GlnE (ATase/AR), which controls GS activity and consequently the flux of nitrogen through the GS-GOGAT pathway, is shown in the centre of the figure. The carbon:nitrogen ratio, perceived by the concentrations of the regulatory metabolites 2-oxoglutarate (2-OG) and glutamine (Gln) controls the uridylylation status of the PII proteins and their interactions with diverse targets. These include control of NH4+ transport by AmtB (top), regulation of nitrogen metabolism by the two-component NtrB–NtrC system and regulation of nitrogen fixation by NifA (bottom). Under ammonium replete conditions (left), high levels of glutamine stimulate de-uridylylation of PII by the uridylyl-removing (UR) activity of GlnD. Non-modified PII interacts with AmtB to block NH4+ transport and stimulates the ATase activity of GlnE leading to GS adenylylation and impairment of NH4+ assimilation via the GS-GOGAT pathway. Non-modified PII also influences transcription of general nitrogen metabolism and nitrogen fixation (nif) genes by stimulating the phosphatase activity of NtrB, inactivating NtrC (via dephosphorylation) and finally by inhibiting directly or indirectly NifA activity. Under ammonium-limiting conditions (right), the cooperative binding of 2-OG (red circles) to PII trimers, combined with low levels of glutamine stimulate uridylylation of PII by the uridylyltransferase (UTase) activity of GlnD. Modified PII (PII-UMP) is no longer able to interact with AmtB, allowing NH4+ uptake. In addition, PII-UMP stimulates the AR activity of GlnE leading to GS deadenylylation and activation of NH4+ assimilation via the GS-GOGAT pathway. Finally, PII-UMP is no longer able to stimulate NtrB phosphatase activity, leading to NtrC phosphorylation and activation of nitrogen metabolism genes. PII-UMP also signals low-nitrogen levels to NifA, triggering its activation and transcription of nif genes, encoding structural and accessory genes required for nitrogenase activity (bottom right). For the sake of simplicity, the binding of ATP or ADP to PII is not shown in this figure. The nitrogenase enzyme components, MoFe protein and Fe protein, are shown as a rounded rectangle and oval, respectively (centre–right). The Fe-S cluster in the Fe protein is indicated by the red cube and the P and FeMoco clusters in the MoFe protein are shown as a cylinder and triangle, respectively.
